N-acetylneuraminate degradation in Salmonella paratyphi B (strain ATCC BAA-1250 / SPB7)

Class: Amino-sugar metabolism

Sub-pathway: D-fructose 6-phosphate from N-acetylneuraminate
Step 1 of 5: N-acetylneuraminate lyase, gene nanA (SPAB_04163), UniProt A9N833, EC 4.1.3.3
  aceneuramate = aldehydo-N-acetyl-D-mannosamine + pyruvate [RHEA:23296]
  Location: Cytoplasm
  Function: Catalyzes the reversible aldol cleavage of N-acetylneuraminic acid (sialic acid; Neu5Ac) to form pyruvate and N-acetylmannosamine (ManNAc) via a Schiff base intermediate.
  Evidence for the pathway: by sequence model
Step 2 of 5: N-acetylmannosamine kinase, gene nanK (SPAB_04160), UniProt A9N830, EC 2.7.1.60
  an N-acyl-D-mannosamine + ATP = an N-acyl-D-mannosamine 6-phosphate + ADP + H(+) [RHEA:23832]
  Function: Catalyzes the phosphorylation of N-acetylmannosamine (ManNAc) to ManNAc-6-P.
  Evidence for the pathway: by sequence model
Step 3 of 5: N-acetylmannosamine-6-phosphate 2-epimerase, gene nanE (SPAB_04161), UniProt A9N831, EC 5.1.3.9
  an N-acyl-D-mannosamine 6-phosphate => an N-acyl-D-glucosamine 6-phosphate [RHEA:23932]
  aldehydo-N-acetyl-D-mannosamine 6-phosphate => N-acetyl-D-glucosamine 6-phosphate [RHEA:25257]
  Function: Epimerase involved in the degradation of sialic acid. Converts N-acetylmannosamine-6-phosphate (ManNAc-6-P) to N-acetylglucosamine-6-phosphate (GlcNAc-6-P).
  Evidence for the pathway: by sequence model
Step 5 of 5: Glucosamine-6-phosphate deaminase, gene nagB (SPAB_02859), UniProt A9MUG8, EC 3.5.99.6
  alpha-D-glucosamine 6-phosphate + H2O = beta-D-fructose 6-phosphate + NH4(+) [RHEA:12172]
  Regulation: Allosterically activated by N-acetylglucosamine 6-phosphate (GlcNAc6P).
  Function: Catalyzes the reversible isomerization-deamination of glucosamine 6-phosphate (GlcN6P) to form fructose 6-phosphate (Fru6P) and ammonium ion.
  Evidence for the pathway: by sequence model
